ATAD2B
Organism: Homo sapiens
Identifier: Q9ULI0
Protein name: ATPase family AAA domain-containing protein 2B

Regulation collected from pathway and interaction resources:
- AR (Androgen receptor) regulates transcription of ATAD2B [HTRIdb; PMID 20610535]

Intercellular roles and location: intracellular, receptor